MNXR120278: reaction in the MetaNetX namespace

Reaction: D-alanine + a nascent peptidoglycan with (L-alanyl-gamma-D-glutamyl-meso-2,6-diaminopimeloyl-glycine) tetrapeptide = a nascent peptidoglycan with (L-alanyl-gamma-D-glutamyl-meso-2,6-diaminopimeloyl-D-alanine) tetrapeptide + glycine
Not balanced or not checked.

The same reaction in each source database:
- MetaCyc RXN-16665: a nascent peptidoglycan with (L-alanyl-gamma-D-glutamyl-meso-2,6-diaminopimeloyl-D-alanine) tetrapeptide + glycine => a nascent peptidoglycan with (L-alanyl-gamma-D-glutamyl-meso-2,6-diaminopimeloyl-glycine) tetrapeptide + D-alanine
